Organism: Shewanella woodyi (strain ATCC 51908 / MS32)

Sub-pathway: D-fructose 6-phosphate from N-acetylneuraminate
Step 5 of 5: Glucosamine-6-phosphate deaminase, gene nagB (Swoo_0943), UniProt B1KFS0, EC 3.5.99.6
  alpha-D-glucosamine 6-phosphate + H2O = beta-D-fructose 6-phosphate + NH4(+) [RHEA:12172]
  Function: Catalyzes the reversible isomerization-deamination of glucosamine 6-phosphate (GlcN6P) to form fructose 6-phosphate (Fru6P) and ammonium ion.
  Evidence for the pathway: by sequence model

Pathway: N-acetylneuraminate degradation (amino-sugar metabolism) in Shewanella woodyi (strain ATCC 51908 / MS32).
